Pathway figure: Disruption of the cholinergic anti-inflammatory response by R5-tropic HIV-1 protein gp120JRFL
Paper: Disruption of the cholinergic anti-inflammatory response by R5-tropic HIV-1 protein gp120JRFL. Sonnieliz Cotto Ríos, et al. J Biol Chem. 2021 Jan-Jun;296:100618. PMC8102909, F7
Candidate Homo sapiens genes, from OCR of the figure and alias matching: CD4, CXCR4, CCR5, EGR1, IL18, OTP
Candidate Mus musculus genes, from OCR of the figure and alias matching: Cd4, Cxcr4, Ccr5, Egr1, Il18, ras, Otp

Caption: Proposed mechanism for gp120-induced upregulation of the α7-nAChR in MDMs. A, activation of CCR5 or CD4 by gp120JRFL causes activation of the Ras-Raf-MEK pathway that leads to modest activation of Egr1, a known transcription factor for the α7-nAChR gene (CHRNA7). B, the viral glycoprotein gp120JRFL induces the upregulation of α7-nAChRs. C, activation of the cholinergic anti-inflammatory response in macrophages demonstrates that gp120JRFL alters the macrophage phenotype, imparting a proinflammatory character because the activation of CAR is unable to reduce inflammatory cytokine levels.
